Curated chemical-gene interactions, Comparative Toxicogenomics Database
Organism: Oryctolagus cuniculus

Interactions in context:
- Mefenamic Acid inhibits the reaction [ST1A8 protein results in increased sulfation of the compound] (PMID 11181495)

Compound: salicylamide (MeSH C031060)
